chrysogine biosynthetic gene cluster (FunBGCs FBGC00647)

Organism: Fusarium tricinctum CGMCC 3.4731
Core enzymes: NRPS

Genes, in cluster order
- ftchyE (WCD39069.1; 240 aa, -): glutaminase ftChyE
- ftchyA (WCD39066.1; 2381 aa, -): nonribosomal peptide synthetase ftChyA
- ftchyD (WCD39068.1; 672 aa, +): amidotransferase ftChyD
- ftchyM (WCD39071.1; 392 aa, -): 2OG-Fe(II)-dependent dioxygenase ftChyM
- ftchyC (WCD39067.1; 261 aa, +): short-chain dehydrogenase/reductase ftChyC
- ftchyH (WCD39070.1; 494 aa, -): FAD-linked oxidoreductase ftChyH

References: PMID 36316336, doi:10.1038/s41467-022-34340-3